Organism: Homo sapiens
Specific function: Mediates zinc uptake. Zinc uptake may be mediated by a Zn(2+)-HCO(3)(-) symport mechanism and can function in the presence of albumin. May also transport other divalent cations. May be important in contact inhibition of normal epithelial cells and loss of its expression may play a role in tumorigenesis.

Gene Ontology
Cellular component: cytoplasmic membrane-bounded vesicle; integral to plasma membrane
Molecular function: zinc ion transmembrane transporter activity

Protein: Zinc transporter ZIP2 (gene SLC39A2, UniProt Q9NP94, HMDBP11935, locus 14q11.2); also called 6A1, Eti-1, Solute carrier family 39 member 2, Zrt- and Irt-like protein 2, ZIP-2, hZIP2